Candidate Homo sapiens genes, from OCR of the figure and alias matching: CAT, CRAT, SOD1, SOD2, SOD3, GPX4, PRKAA1, PRKAA2, PRKAB1, PRKAB2, PRKAG1, PRKAG2, PRKAG3, ATP8A2, FOXO3, COL1A1, COL1A2, SCX, NQO1

Caption: Schematic illustrating Tur-EVs-loaded microneedle (T-MN) enhanced mitophagy and endogenous antioxidant capacity via the AMPK/FOXO3 pathway, ameliorating rotator cuff post-injury energy imbalance
Paper: Turmeric-derived extracellular vesicles loaded microneedle system attenuates rotator cuff degeneration by orchestrating energetic metabolism. Ruiyang Zhang, et al. Mater Today Bio. 2025 Dec;35(NA). PMC12718207, S1
Pathway figure: Turmeric-derived extracellular vesicles loaded microneedle system attenuates rotator cuff degeneration by orchestrating energetic metabolism
